psmd3 (ZFIN:ZDB-GENE-040426-1444)
GO-CAM causal activity model. Organism: Danio rerio.

Annotated activities:
- psmd3 acts causally upstream of or within brain development [mutant phenotype: PMID 25533962]
- psmd3 acts causally upstream of or within larval locomotory behavior [mutant phenotype: PMID 25533962]
- psmd3 acts causally upstream of or within otic vesicle development [mutant phenotype: PMID 25533962]
- psmd3 acts causally upstream of or within central nervous system development [mutant phenotype: PMID 25533962]